Reactions and enzymes of one metabolic pathway
- tryptophanyl aminopeptidase (EC 3.4.11.17); asparaginase (EC 3.5.1.1) [Homo sapiens ASRGL1, ASPG; Mus musculus Asrgl1, Aspg; Saccharomyces cerevisiae S288C ASP3-1, ASP3-2, ASP3-3, ASP3-4, ASP1; Escherichia coli K-12 ansA, ansB; Bacillus subtilis subsp. subtilis str. 168 ansA, ansZ]; glutaminase (EC 3.5.1.2) [Homo sapiens ASNS, QRSL1, GLS, GLS2, CAD; Mus musculus Asns, Qrsl1, Gls, Gls2, Cad; Saccharomyces cerevisiae S288C HER2, HIS7, URA2, SNO1, SNO2, SNO3; Escherichia coli K-12 glsA1, glsA2, hisH; Arabidopsis thaliana GATA, HISN4, PDX2; Bacillus subtilis subsp. subtilis str. 168 gatA, glsA1, glsA2, hisH, pdxT, purQ]; glutamin-(asparagin-)ase (EC 3.5.1.38); peptidyl-glutaminase (EC 3.5.1.43); protein-glutamine glutaminase (EC 3.5.1.44) [Homo sapiens TGM2; Mus musculus Tgm2; Escherichia coli K-12 cheB; Bacillus subtilis subsp. subtilis str. 168 cheB, cheD]; imidazole glycerol phosphate synthase (EC 4.3.1.B2); imidazole glycerol-phosphate synthase (EC 4.3.2.10) [Saccharomyces cerevisiae S288C HIS7; Escherichia coli K-12 hisH, hisF; Arabidopsis thaliana HISN4; Bacillus subtilis subsp. subtilis str. 168 hisH, hisF]; pyridoxal 5'-phosphate synthase (glutamine hydrolysing) (EC 4.3.3.6) [Saccharomyces cerevisiae S288C SNO1, SNO2, SNO3, SNZ1, SNZ2, SNZ3; Arabidopsis thaliana PDX11, PDX13, PDX2; Bacillus subtilis subsp. subtilis str. 168 pdxS, pdxT]; CTP synthase (glutamine hydrolysing) (EC 6.3.4.2) [Homo sapiens CTPS1, CTPS2; Mus musculus Ctps1, Ctps2; Saccharomyces cerevisiae S288C URA7, URA8; Escherichia coli K-12 pyrG; Bacillus subtilis subsp. subtilis str. 168 pyrG]; lipid II isoglutaminyl synthase (glutamine-hydrolysing) (EC 6.3.5.13); GMP synthase (glutamine-hydrolysing) (EC 6.3.5.2) [Homo sapiens GMPS; Mus musculus Gmps; Saccharomyces cerevisiae S288C GUA1; Escherichia coli K-12 guaA; Bacillus subtilis subsp. subtilis str. 168 guaA]; asparagine synthase (glutamine-hydrolysing) (EC 6.3.5.4) [Homo sapiens ASNS; Mus musculus Asns; Saccharomyces cerevisiae S288C ASN1, ASN2; Escherichia coli K-12 asnB; Arabidopsis thaliana ASN1, ASN2, ASN3; Bacillus subtilis subsp. subtilis str. 168 asnB, asnH, asnO]; carbamoyl-phosphate synthase (glutamine-hydrolysing) (EC 6.3.5.5) [Homo sapiens CAD; Mus musculus Cad; Saccharomyces cerevisiae S288C CPA1, CPA2, URA2; Escherichia coli K-12 carA, carB; Arabidopsis thaliana CARA, CARB; Bacillus subtilis subsp. subtilis str. 168 pyrAA, pyrAB, carA, carB]; asparaginyl-tRNA synthase (glutamine-hydrolysing) (EC 6.3.5.6) [Bacillus subtilis subsp. subtilis str. 168 gatB]; glutaminyl-tRNA synthase (glutamine-hydrolysing) (EC 6.3.5.7) [Homo sapiens GATB; Mus musculus Gatb; Saccharomyces cerevisiae S288C PET112; Arabidopsis thaliana GATB; Bacillus subtilis subsp. subtilis str. 168 gatB]; gamma-glutamyltransferase (EC 2.3.2.2) [Homo sapiens GGT1, GGT3P, GGT5, GGT6, GGT7; Mus musculus Ggt1, Ggt5, Ggt6, Ggt7; Saccharomyces cerevisiae S288C ECM38; Escherichia coli K-12 ggt; Arabidopsis thaliana GGT1, GGT2, GGT3; Bacillus subtilis subsp. subtilis str. 168 ggt, ywrD];  (EC 2.4.2); amidophosphoribosyltransferase (EC 2.4.2.14) [Homo sapiens PPAT; Mus musculus Ppat; Saccharomyces cerevisiae S288C ADE4; Escherichia coli K-12 purF; Arabidopsis thaliana ASE1, ASE2, ASE3; Bacillus subtilis subsp. subtilis str. 168 purF]; 4-amino-4-deoxychorismate synthase (2-amino-4-deoxychorismate-forming) (EC 2.6.1.123); aminodeoxychorismate synthase (EC 2.6.1.85) [Saccharomyces cerevisiae S288C ABZ1; Escherichia coli K-12 pabA, pabB; Arabidopsis thaliana ADCS; Bacillus subtilis subsp. subtilis str. 168 pabA, pabB]; glutamate synthase (NADPH) (EC 1.4.1.13) [Escherichia coli K-12 gltB, gltD; Bacillus subtilis subsp. subtilis str. 168 gltA, gltB]; glutamate synthase (NADH) (EC 1.4.1.14) [Saccharomyces cerevisiae S288C GLT1; Arabidopsis thaliana GLT1]; glutamate synthase (ferredoxin) (EC 1.4.7.1) [Arabidopsis thaliana GLU1, GLU2]; no enzyme assigned: L-glutamine + H2O = L-glutamate + NH3
   note: ec 2.6.1.85 (see R01716, R00256+R05552)   ec 6.3.4.2 (see R00573, R00256+R00571)   ec 6.3.5.4 (see R00578, R00256+R00483)   ec 6.3.5.5 (see R00575, R00256+R10948+R10949+R01395)   ec 2.6.1.123 (see R12939, R00256+R12937+R12938); Glutaminase hydrolyzes |FRAME: GLN|, releasing |FRAME: AMMONIA|. When the glutaminase is a free-standing enzyme, the released ammonia quickly binds a proton to become |FRAME:AMMONIUM|, which is more stable at neutral pH.  However, many enzymes are multifunctional, containing both a glutaminase domain and an additional domain that utilizes ammonia. The two active sites in such enzymes are connected by channel through which the ammonia molecules are transferred directly to the next active site. These channels are specific for |FRAME: AMMONIA| and do not transfer |FRAME: AMMONIUM| ions |CITS: [Mullins99][15849257][17559838][18220365][19921932]|.  This is different from stand-alone glutaminases, which can produce ammonium, the more stable form under neutral pH.; natural substrates
   ids: KEGG R00256; MetaCyc GLUTAMIN-RXN,RXN-22710; SABIO-RK 762; BRENDA BR22683
Gene names in square brackets are Swiss-Prot proteins with that EC number.

Pathway: L-glutamine degradation I (MetaCyc pathway; reactions matched in BKMS-react)